Pentose phosphate pathway in Myxococcus xanthus (strain DK1622)

Class: Carbohydrate degradation

Sub-pathway: D-glyceraldehyde 3-phosphate and beta-D-fructose 6-phosphate from D-ribose 5-phosphate and D-xylulose 5-phosphate (non-oxidative stage)
Step 2 of 3: Transaldolase, gene tal (MXAN_5922), UniProt Q1CZW4, EC 2.2.1.2
  D-sedoheptulose 7-phosphate + D-glyceraldehyde 3-phosphate = D-erythrose 4-phosphate + beta-D-fructose 6-phosphate [RHEA:17053]
  Location: Cytoplasm
  Function: Transaldolase involved in the non-oxidative phase in the pentose phosphate pathway. Catalyzes the reversible conversion of sedoheptulose-7-phosphate and D-glyceraldehyde 3-phosphate into erythrose-4-phosphate and beta-D-fructose 6-phosphate. Transaldolase is important for the balance of metabolites in the pentose-phosphate pathway.
  Evidence for the pathway: by sequence model
